2,4,5,2',4',5'-hexachlorobiphenyl (part 17 of 20)
Mus musculus, Comparative Toxicogenomics Database, MeSH C014024

- [Tetrachlorodibenzodioxin co-treated with 2,4,5,2',4',5'-hexachlorobiphenyl co-treated with Diethylhexyl Phthalate co-treated with bisphenol A] results in increased expression of SLC25A20 mRNA (PMID 28433925)
- [2,4,4'-trichlorobiphenyl co-treated with 2,5,2',5'-tetrachlorobiphenyl co-treated with 2,4,5,2',5'-pentachlorobiphenyl co-treated with 2,2',3',4,4',5-hexachlorobiphenyl co-treated with 2,4,5,2',4',5'-hexachlorobiphenyl co-treated with PCB 180] results in increased expression of SLC25A27 mRNA (PMID 25510870)
- [Tetrachlorodibenzodioxin co-treated with 2,4,5,2',4',5'-hexachlorobiphenyl co-treated with Diethylhexyl Phthalate co-treated with bisphenol A] results in increased expression of SLC27A1 mRNA (PMID 28433925)
- [Tetrachlorodibenzodioxin co-treated with 2,4,5,2',4',5'-hexachlorobiphenyl co-treated with Diethylhexyl Phthalate co-treated with bisphenol A] results in increased expression of SLC27A2 mRNA (PMID 28433925)
- [Dietary Sucrose co-treated with Dietary Fats co-treated with bisphenol A co-treated with Diethylhexyl Phthalate co-treated with Tetrachlorodibenzodioxin co-treated with 2,4,5,2',4',5'-hexachlorobiphenyl] results in decreased expression of SLC27A4 mRNA (PMID 30722647)
- [2,4,4'-trichlorobiphenyl co-treated with 2,5,2',5'-tetrachlorobiphenyl co-treated with 2,4,5,2',5'-pentachlorobiphenyl co-treated with 2,2',3',4,4',5-hexachlorobiphenyl co-treated with 2,4,5,2',4',5'-hexachlorobiphenyl co-treated with PCB 180] results in increased expression of SLC29A1 mRNA (PMID 25510870)
- [2,4,4'-trichlorobiphenyl co-treated with 2,5,2',5'-tetrachlorobiphenyl co-treated with 2,4,5,2',5'-pentachlorobiphenyl co-treated with 2,2',3',4,4',5-hexachlorobiphenyl co-treated with 2,4,5,2',4',5'-hexachlorobiphenyl co-treated with PCB 180] results in decreased expression of SLC32A1 mRNA (PMID 25510870)
- [2,4,4'-trichlorobiphenyl co-treated with 2,5,2',5'-tetrachlorobiphenyl co-treated with 2,4,5,2',5'-pentachlorobiphenyl co-treated with 2,2',3',4,4',5-hexachlorobiphenyl co-treated with 2,4,5,2',4',5'-hexachlorobiphenyl co-treated with PCB 180] results in decreased expression of SLC35F3 mRNA (PMID 25510870)
- [Tetrachlorodibenzodioxin co-treated with 2,4,5,2',4',5'-hexachlorobiphenyl co-treated with Diethylhexyl Phthalate co-treated with bisphenol A] results in increased expression of SLC37A4 mRNA (PMID 28433925)
- [2,4,4'-trichlorobiphenyl co-treated with 2,5,2',5'-tetrachlorobiphenyl co-treated with 2,4,5,2',5'-pentachlorobiphenyl co-treated with 2,2',3',4,4',5-hexachlorobiphenyl co-treated with 2,4,5,2',4',5'-hexachlorobiphenyl co-treated with PCB 180] results in decreased expression of SLC38A10 mRNA (PMID 25510870)
- [2,4,4'-trichlorobiphenyl co-treated with 2,5,2',5'-tetrachlorobiphenyl co-treated with 2,4,5,2',5'-pentachlorobiphenyl co-treated with 2,2',3',4,4',5-hexachlorobiphenyl co-treated with 2,4,5,2',4',5'-hexachlorobiphenyl co-treated with PCB 180] results in increased expression of SLC38A9 mRNA (PMID 25510870)
- [2,4,4'-trichlorobiphenyl co-treated with 2,5,2',5'-tetrachlorobiphenyl co-treated with 2,4,5,2',5'-pentachlorobiphenyl co-treated with 2,2',3',4,4',5-hexachlorobiphenyl co-treated with 2,4,5,2',4',5'-hexachlorobiphenyl co-treated with PCB 180] results in increased expression of SLC39A10 mRNA (PMID 25510870)
- [2,4,4'-trichlorobiphenyl co-treated with 2,5,2',5'-tetrachlorobiphenyl co-treated with 2,4,5,2',5'-pentachlorobiphenyl co-treated with 2,2',3',4,4',5-hexachlorobiphenyl co-treated with 2,4,5,2',4',5'-hexachlorobiphenyl co-treated with PCB 180] results in increased expression of SLC46A2 mRNA (PMID 25510870)
- [2,4,4'-trichlorobiphenyl co-treated with 2,5,2',5'-tetrachlorobiphenyl co-treated with 2,4,5,2',5'-pentachlorobiphenyl co-treated with 2,2',3',4,4',5-hexachlorobiphenyl co-treated with 2,4,5,2',4',5'-hexachlorobiphenyl co-treated with PCB 180] results in decreased expression of SLC4A10 mRNA (PMID 25510870)
- [2,4,4'-trichlorobiphenyl co-treated with 2,5,2',5'-tetrachlorobiphenyl co-treated with 2,4,5,2',5'-pentachlorobiphenyl co-treated with 2,2',3',4,4',5-hexachlorobiphenyl co-treated with 2,4,5,2',4',5'-hexachlorobiphenyl co-treated with PCB 180] results in decreased expression of SLC4A5 mRNA (PMID 25510870)
- [2,4,4'-trichlorobiphenyl co-treated with 2,5,2',5'-tetrachlorobiphenyl co-treated with 2,4,5,2',5'-pentachlorobiphenyl co-treated with 2,2',3',4,4',5-hexachlorobiphenyl co-treated with 2,4,5,2',4',5'-hexachlorobiphenyl co-treated with PCB 180] results in decreased expression of SLC51B mRNA (PMID 25510870)
- [2,4,4'-trichlorobiphenyl co-treated with 2,5,2',5'-tetrachlorobiphenyl co-treated with 2,4,5,2',5'-pentachlorobiphenyl co-treated with 2,2',3',4,4',5-hexachlorobiphenyl co-treated with 2,4,5,2',4',5'-hexachlorobiphenyl co-treated with PCB 180] results in decreased expression of SLC5A1 mRNA (PMID 25510870)
- [2,4,4'-trichlorobiphenyl co-treated with 2,5,2',5'-tetrachlorobiphenyl co-treated with 2,4,5,2',5'-pentachlorobiphenyl co-treated with 2,2',3',4,4',5-hexachlorobiphenyl co-treated with 2,4,5,2',4',5'-hexachlorobiphenyl co-treated with PCB 180] results in increased expression of SLC5A5 mRNA (PMID 25510870)
- [2,4,4'-trichlorobiphenyl co-treated with 2,5,2',5'-tetrachlorobiphenyl co-treated with 2,4,5,2',5'-pentachlorobiphenyl co-treated with 2,2',3',4,4',5-hexachlorobiphenyl co-treated with 2,4,5,2',4',5'-hexachlorobiphenyl co-treated with PCB 180] results in increased expression of SLC6A2 mRNA (PMID 25510870)
- [2,4,4'-trichlorobiphenyl co-treated with 2,5,2',5'-tetrachlorobiphenyl co-treated with 2,4,5,2',5'-pentachlorobiphenyl co-treated with 2,2',3',4,4',5-hexachlorobiphenyl co-treated with 2,4,5,2',4',5'-hexachlorobiphenyl co-treated with PCB 180] results in increased expression of SLC7A1 mRNA (PMID 25510870)
- [2,4,4'-trichlorobiphenyl co-treated with 2,5,2',5'-tetrachlorobiphenyl co-treated with 2,4,5,2',5'-pentachlorobiphenyl co-treated with 2,2',3',4,4',5-hexachlorobiphenyl co-treated with 2,4,5,2',4',5'-hexachlorobiphenyl co-treated with PCB 180] results in decreased expression of SLC7A5 mRNA (PMID 25510870)
- [2,4,4'-trichlorobiphenyl co-treated with 2,5,2',5'-tetrachlorobiphenyl co-treated with 2,4,5,2',5'-pentachlorobiphenyl co-treated with 2,2',3',4,4',5-hexachlorobiphenyl co-treated with 2,4,5,2',4',5'-hexachlorobiphenyl co-treated with PCB 180] results in decreased expression of SLC8A1 mRNA (PMID 25510870)
- [2,4,4'-trichlorobiphenyl co-treated with 2,5,2',5'-tetrachlorobiphenyl co-treated with 2,4,5,2',5'-pentachlorobiphenyl co-treated with 2,2',3',4,4',5-hexachlorobiphenyl co-treated with 2,4,5,2',4',5'-hexachlorobiphenyl co-treated with PCB 180] results in decreased expression of SLC8B1 mRNA (PMID 25510870)
- [2,4,4'-trichlorobiphenyl co-treated with 2,5,2',5'-tetrachlorobiphenyl co-treated with 2,4,5,2',5'-pentachlorobiphenyl co-treated with 2,2',3',4,4',5-hexachlorobiphenyl co-treated with 2,4,5,2',4',5'-hexachlorobiphenyl co-treated with PCB 180] results in decreased expression of SLC9A7 mRNA (PMID 25510870)
- [2,4,4'-trichlorobiphenyl co-treated with 2,5,2',5'-tetrachlorobiphenyl co-treated with 2,4,5,2',5'-pentachlorobiphenyl co-treated with 2,2',3',4,4',5-hexachlorobiphenyl co-treated with 2,4,5,2',4',5'-hexachlorobiphenyl co-treated with PCB 180] results in decreased expression of SLCO4A1 mRNA (PMID 25510870)
- [2,4,4'-trichlorobiphenyl co-treated with 2,5,2',5'-tetrachlorobiphenyl co-treated with 2,4,5,2',5'-pentachlorobiphenyl co-treated with 2,2',3',4,4',5-hexachlorobiphenyl co-treated with 2,4,5,2',4',5'-hexachlorobiphenyl co-treated with PCB 180] results in decreased expression of SLITRK4 mRNA (PMID 25510870)
- [2,4,4'-trichlorobiphenyl co-treated with 2,5,2',5'-tetrachlorobiphenyl co-treated with 2,4,5,2',5'-pentachlorobiphenyl co-treated with 2,2',3',4,4',5-hexachlorobiphenyl co-treated with 2,4,5,2',4',5'-hexachlorobiphenyl co-treated with PCB 180] results in increased expression of SMARCD1 mRNA (PMID 25510870)
- [2,4,4'-trichlorobiphenyl co-treated with 2,5,2',5'-tetrachlorobiphenyl co-treated with 2,4,5,2',5'-pentachlorobiphenyl co-treated with 2,2',3',4,4',5-hexachlorobiphenyl co-treated with 2,4,5,2',4',5'-hexachlorobiphenyl co-treated with PCB 180] results in increased expression of SMC2 mRNA (PMID 25510870)
- [2,4,4'-trichlorobiphenyl co-treated with 2,5,2',5'-tetrachlorobiphenyl co-treated with 2,4,5,2',5'-pentachlorobiphenyl co-treated with 2,2',3',4,4',5-hexachlorobiphenyl co-treated with 2,4,5,2',4',5'-hexachlorobiphenyl co-treated with PCB 180] results in decreased expression of SMC2OS mRNA (PMID 25510870)
- [2,4,4'-trichlorobiphenyl co-treated with 2,5,2',5'-tetrachlorobiphenyl co-treated with 2,4,5,2',5'-pentachlorobiphenyl co-treated with 2,2',3',4,4',5-hexachlorobiphenyl co-treated with 2,4,5,2',4',5'-hexachlorobiphenyl co-treated with PCB 180] results in increased expression of SMC4 mRNA (PMID 25510870)
- [2,4,4'-trichlorobiphenyl co-treated with 2,5,2',5'-tetrachlorobiphenyl co-treated with 2,4,5,2',5'-pentachlorobiphenyl co-treated with 2,2',3',4,4',5-hexachlorobiphenyl co-treated with 2,4,5,2',4',5'-hexachlorobiphenyl co-treated with PCB 180] results in increased expression of SMCHD1 mRNA (PMID 25510870)
- [2,4,4'-trichlorobiphenyl co-treated with 2,5,2',5'-tetrachlorobiphenyl co-treated with 2,4,5,2',5'-pentachlorobiphenyl co-treated with 2,2',3',4,4',5-hexachlorobiphenyl co-treated with 2,4,5,2',4',5'-hexachlorobiphenyl co-treated with PCB 180] results in decreased expression of SMIM1 mRNA (PMID 25510870)
- [2,4,4'-trichlorobiphenyl co-treated with 2,5,2',5'-tetrachlorobiphenyl co-treated with 2,4,5,2',5'-pentachlorobiphenyl co-treated with 2,2',3',4,4',5-hexachlorobiphenyl co-treated with 2,4,5,2',4',5'-hexachlorobiphenyl co-treated with PCB 180] results in decreased expression of SMIM15 mRNA (PMID 25510870)
- [2,4,4'-trichlorobiphenyl co-treated with 2,5,2',5'-tetrachlorobiphenyl co-treated with 2,4,5,2',5'-pentachlorobiphenyl co-treated with 2,2',3',4,4',5-hexachlorobiphenyl co-treated with 2,4,5,2',4',5'-hexachlorobiphenyl co-treated with PCB 180] results in decreased expression of SMIM20 mRNA (PMID 25510870)
- [2,4,4'-trichlorobiphenyl co-treated with 2,5,2',5'-tetrachlorobiphenyl co-treated with 2,4,5,2',5'-pentachlorobiphenyl co-treated with 2,2',3',4,4',5-hexachlorobiphenyl co-treated with 2,4,5,2',4',5'-hexachlorobiphenyl co-treated with PCB 180] results in increased expression of SMPD3 mRNA (PMID 25510870)
- [2,4,4'-trichlorobiphenyl co-treated with 2,5,2',5'-tetrachlorobiphenyl co-treated with 2,4,5,2',5'-pentachlorobiphenyl co-treated with 2,2',3',4,4',5-hexachlorobiphenyl co-treated with 2,4,5,2',4',5'-hexachlorobiphenyl co-treated with PCB 180] results in decreased expression of SMPX mRNA (PMID 25510870)
- [2,4,4'-trichlorobiphenyl co-treated with 2,5,2',5'-tetrachlorobiphenyl co-treated with 2,4,5,2',5'-pentachlorobiphenyl co-treated with 2,2',3',4,4',5-hexachlorobiphenyl co-treated with 2,4,5,2',4',5'-hexachlorobiphenyl co-treated with PCB 180] results in decreased expression of SMYD1 mRNA (PMID 25510870)
- [2,4,4'-trichlorobiphenyl co-treated with 2,5,2',5'-tetrachlorobiphenyl co-treated with 2,4,5,2',5'-pentachlorobiphenyl co-treated with 2,2',3',4,4',5-hexachlorobiphenyl co-treated with 2,4,5,2',4',5'-hexachlorobiphenyl co-treated with PCB 180] results in increased expression of SNAPIN mRNA (PMID 25510870)
- [2,4,4'-trichlorobiphenyl co-treated with 2,5,2',5'-tetrachlorobiphenyl co-treated with 2,4,5,2',5'-pentachlorobiphenyl co-treated with 2,2',3',4,4',5-hexachlorobiphenyl co-treated with 2,4,5,2',4',5'-hexachlorobiphenyl co-treated with PCB 180] results in decreased expression of SNHG9 mRNA (PMID 25510870)
- [2,4,4'-trichlorobiphenyl co-treated with 2,5,2',5'-tetrachlorobiphenyl co-treated with 2,4,5,2',5'-pentachlorobiphenyl co-treated with 2,2',3',4,4',5-hexachlorobiphenyl co-treated with 2,4,5,2',4',5'-hexachlorobiphenyl co-treated with PCB 180] results in decreased expression of SNRK mRNA (PMID 25510870)
- [2,4,4'-trichlorobiphenyl co-treated with 2,5,2',5'-tetrachlorobiphenyl co-treated with 2,4,5,2',5'-pentachlorobiphenyl co-treated with 2,2',3',4,4',5-hexachlorobiphenyl co-treated with 2,4,5,2',4',5'-hexachlorobiphenyl co-treated with PCB 180] results in decreased expression of SNRNP35 mRNA (PMID 25510870)
- [2,4,4'-trichlorobiphenyl co-treated with 2,5,2',5'-tetrachlorobiphenyl co-treated with 2,4,5,2',5'-pentachlorobiphenyl co-treated with 2,2',3',4,4',5-hexachlorobiphenyl co-treated with 2,4,5,2',4',5'-hexachlorobiphenyl co-treated with PCB 180] results in decreased expression of SNTG1 mRNA (PMID 25510870)
- [2,4,4'-trichlorobiphenyl co-treated with 2,5,2',5'-tetrachlorobiphenyl co-treated with 2,4,5,2',5'-pentachlorobiphenyl co-treated with 2,2',3',4,4',5-hexachlorobiphenyl co-treated with 2,4,5,2',4',5'-hexachlorobiphenyl co-treated with PCB 180] results in increased expression of SNX29 mRNA (PMID 25510870)
- [Tetrachlorodibenzodioxin co-treated with 2,4,5,2',4',5'-hexachlorobiphenyl co-treated with Diethylhexyl Phthalate co-treated with bisphenol A] results in decreased expression of SOAT2 mRNA (PMID 28433925)
- [2,4,4'-trichlorobiphenyl co-treated with 2,5,2',5'-tetrachlorobiphenyl co-treated with 2,4,5,2',5'-pentachlorobiphenyl co-treated with 2,2',3',4,4',5-hexachlorobiphenyl co-treated with 2,4,5,2',4',5'-hexachlorobiphenyl co-treated with PCB 180] results in increased expression of SOCS2 mRNA (PMID 25510870)
- [2,4,5,2',4',5'-hexachlorobiphenyl co-treated with PCB 180] results in increased expression of SOCS3 protein (PMID 24978599)
- [2,4,5,2',5'-pentachlorobiphenyl co-treated with 2,4,5,2',4',5'-hexachlorobiphenyl co-treated with PCB 180] results in increased expression of SOCS3 protein (PMID 24978599)
- [2,4,5,2',5'-pentachlorobiphenyl co-treated with 2,4,5,2',4',5'-hexachlorobiphenyl] results in increased expression of SOCS3 protein (PMID 24978599)
- [2,4,4'-trichlorobiphenyl co-treated with 2,5,2',5'-tetrachlorobiphenyl co-treated with 2,4,5,2',5'-pentachlorobiphenyl co-treated with 2,2',3',4,4',5-hexachlorobiphenyl co-treated with 2,4,5,2',4',5'-hexachlorobiphenyl co-treated with PCB 180] results in decreased expression of SOSTDC1 mRNA (PMID 25510870)
- [2,4,4'-trichlorobiphenyl co-treated with 2,5,2',5'-tetrachlorobiphenyl co-treated with 2,4,5,2',5'-pentachlorobiphenyl co-treated with 2,2',3',4,4',5-hexachlorobiphenyl co-treated with 2,4,5,2',4',5'-hexachlorobiphenyl co-treated with PCB 180] results in decreased expression of SOWAHA mRNA (PMID 25510870)
- [2,4,4'-trichlorobiphenyl co-treated with 2,5,2',5'-tetrachlorobiphenyl co-treated with 2,4,5,2',5'-pentachlorobiphenyl co-treated with 2,2',3',4,4',5-hexachlorobiphenyl co-treated with 2,4,5,2',4',5'-hexachlorobiphenyl co-treated with PCB 180] results in increased expression of SOX11 mRNA (PMID 25510870)
- [2,4,4'-trichlorobiphenyl co-treated with 2,5,2',5'-tetrachlorobiphenyl co-treated with 2,4,5,2',5'-pentachlorobiphenyl co-treated with 2,2',3',4,4',5-hexachlorobiphenyl co-treated with 2,4,5,2',4',5'-hexachlorobiphenyl co-treated with PCB 180] results in increased expression of SOX14 mRNA (PMID 25510870)
- [2,4,4'-trichlorobiphenyl co-treated with 2,5,2',5'-tetrachlorobiphenyl co-treated with 2,4,5,2',5'-pentachlorobiphenyl co-treated with 2,2',3',4,4',5-hexachlorobiphenyl co-treated with 2,4,5,2',4',5'-hexachlorobiphenyl co-treated with PCB 180] results in decreased expression of SPACA5 mRNA (PMID 25510870)
- [2,4,4'-trichlorobiphenyl co-treated with 2,5,2',5'-tetrachlorobiphenyl co-treated with 2,4,5,2',5'-pentachlorobiphenyl co-treated with 2,2',3',4,4',5-hexachlorobiphenyl co-treated with 2,4,5,2',4',5'-hexachlorobiphenyl co-treated with PCB 180] results in increased expression of SPATA13 mRNA (PMID 25510870)
- [2,4,4'-trichlorobiphenyl co-treated with 2,5,2',5'-tetrachlorobiphenyl co-treated with 2,4,5,2',5'-pentachlorobiphenyl co-treated with 2,2',3',4,4',5-hexachlorobiphenyl co-treated with 2,4,5,2',4',5'-hexachlorobiphenyl co-treated with PCB 180] results in decreased expression of SPATA19 mRNA (PMID 25510870)
- [2,4,4'-trichlorobiphenyl co-treated with 2,5,2',5'-tetrachlorobiphenyl co-treated with 2,4,5,2',5'-pentachlorobiphenyl co-treated with 2,2',3',4,4',5-hexachlorobiphenyl co-treated with 2,4,5,2',4',5'-hexachlorobiphenyl co-treated with PCB 180] results in decreased expression of SPATA20 mRNA (PMID 25510870)
- [2,4,4'-trichlorobiphenyl co-treated with 2,5,2',5'-tetrachlorobiphenyl co-treated with 2,4,5,2',5'-pentachlorobiphenyl co-treated with 2,2',3',4,4',5-hexachlorobiphenyl co-treated with 2,4,5,2',4',5'-hexachlorobiphenyl co-treated with PCB 180] results in decreased expression of SPATA45 mRNA (PMID 25510870)
- [2,4,4'-trichlorobiphenyl co-treated with 2,5,2',5'-tetrachlorobiphenyl co-treated with 2,4,5,2',5'-pentachlorobiphenyl co-treated with 2,2',3',4,4',5-hexachlorobiphenyl co-treated with 2,4,5,2',4',5'-hexachlorobiphenyl co-treated with PCB 180] results in decreased expression of SPATC1 mRNA (PMID 25510870)
- [2,4,4'-trichlorobiphenyl co-treated with 2,5,2',5'-tetrachlorobiphenyl co-treated with 2,4,5,2',5'-pentachlorobiphenyl co-treated with 2,2',3',4,4',5-hexachlorobiphenyl co-treated with 2,4,5,2',4',5'-hexachlorobiphenyl co-treated with PCB 180] results in increased expression of SPC24 mRNA (PMID 25510870)
- [2,4,4'-trichlorobiphenyl co-treated with 2,5,2',5'-tetrachlorobiphenyl co-treated with 2,4,5,2',5'-pentachlorobiphenyl co-treated with 2,2',3',4,4',5-hexachlorobiphenyl co-treated with 2,4,5,2',4',5'-hexachlorobiphenyl co-treated with PCB 180] results in increased expression of SPC25 mRNA (PMID 25510870)
- [2,4,4'-trichlorobiphenyl co-treated with 2,5,2',5'-tetrachlorobiphenyl co-treated with 2,4,5,2',5'-pentachlorobiphenyl co-treated with 2,2',3',4,4',5-hexachlorobiphenyl co-treated with 2,4,5,2',4',5'-hexachlorobiphenyl co-treated with PCB 180] results in decreased expression of SPCS2 mRNA (PMID 25510870)
- [2,4,4'-trichlorobiphenyl co-treated with 2,5,2',5'-tetrachlorobiphenyl co-treated with 2,4,5,2',5'-pentachlorobiphenyl co-treated with 2,2',3',4,4',5-hexachlorobiphenyl co-treated with 2,4,5,2',4',5'-hexachlorobiphenyl co-treated with PCB 180] results in increased expression of SPDL1 mRNA (PMID 25510870)
- [2,4,4'-trichlorobiphenyl co-treated with 2,5,2',5'-tetrachlorobiphenyl co-treated with 2,4,5,2',5'-pentachlorobiphenyl co-treated with 2,2',3',4,4',5-hexachlorobiphenyl co-treated with 2,4,5,2',4',5'-hexachlorobiphenyl co-treated with PCB 180] results in increased expression of SPEER4C1 mRNA (PMID 25510870)
- [2,4,4'-trichlorobiphenyl co-treated with 2,5,2',5'-tetrachlorobiphenyl co-treated with 2,4,5,2',5'-pentachlorobiphenyl co-treated with 2,2',3',4,4',5-hexachlorobiphenyl co-treated with 2,4,5,2',4',5'-hexachlorobiphenyl co-treated with PCB 180] results in increased expression of SPIN1 mRNA (PMID 25510870)
- [2,4,4'-trichlorobiphenyl co-treated with 2,5,2',5'-tetrachlorobiphenyl co-treated with 2,4,5,2',5'-pentachlorobiphenyl co-treated with 2,2',3',4,4',5-hexachlorobiphenyl co-treated with 2,4,5,2',4',5'-hexachlorobiphenyl co-treated with PCB 180] results in decreased expression of SPINT1 mRNA (PMID 25510870)
- [2,4,4'-trichlorobiphenyl co-treated with 2,5,2',5'-tetrachlorobiphenyl co-treated with 2,4,5,2',5'-pentachlorobiphenyl co-treated with 2,2',3',4,4',5-hexachlorobiphenyl co-treated with 2,4,5,2',4',5'-hexachlorobiphenyl co-treated with PCB 180] results in decreased expression of SPINT3 mRNA (PMID 25510870)
- [2,4,4'-trichlorobiphenyl co-treated with 2,5,2',5'-tetrachlorobiphenyl co-treated with 2,4,5,2',5'-pentachlorobiphenyl co-treated with 2,2',3',4,4',5-hexachlorobiphenyl co-treated with 2,4,5,2',4',5'-hexachlorobiphenyl co-treated with PCB 180] results in decreased expression of SPINT4 mRNA (PMID 25510870)
- [2,4,4'-trichlorobiphenyl co-treated with 2,5,2',5'-tetrachlorobiphenyl co-treated with 2,4,5,2',5'-pentachlorobiphenyl co-treated with 2,2',3',4,4',5-hexachlorobiphenyl co-treated with 2,4,5,2',4',5'-hexachlorobiphenyl co-treated with PCB 180] results in decreased expression of SPOCK1 mRNA (PMID 25510870)
- [2,4,4'-trichlorobiphenyl co-treated with 2,5,2',5'-tetrachlorobiphenyl co-treated with 2,4,5,2',5'-pentachlorobiphenyl co-treated with 2,2',3',4,4',5-hexachlorobiphenyl co-treated with 2,4,5,2',4',5'-hexachlorobiphenyl co-treated with PCB 180] results in decreased expression of SPOCK3 mRNA (PMID 25510870)
- [2,4,4'-trichlorobiphenyl co-treated with 2,5,2',5'-tetrachlorobiphenyl co-treated with 2,4,5,2',5'-pentachlorobiphenyl co-treated with 2,2',3',4,4',5-hexachlorobiphenyl co-treated with 2,4,5,2',4',5'-hexachlorobiphenyl co-treated with PCB 180] results in decreased expression of SPON1 mRNA (PMID 25510870)
- [2,4,4'-trichlorobiphenyl co-treated with 2,5,2',5'-tetrachlorobiphenyl co-treated with 2,4,5,2',5'-pentachlorobiphenyl co-treated with 2,2',3',4,4',5-hexachlorobiphenyl co-treated with 2,4,5,2',4',5'-hexachlorobiphenyl co-treated with PCB 180] results in decreased expression of SPOP mRNA (PMID 25510870)
- [2,4,4'-trichlorobiphenyl co-treated with 2,5,2',5'-tetrachlorobiphenyl co-treated with 2,4,5,2',5'-pentachlorobiphenyl co-treated with 2,2',3',4,4',5-hexachlorobiphenyl co-treated with 2,4,5,2',4',5'-hexachlorobiphenyl co-treated with PCB 180] results in decreased expression of SPRR2F mRNA (PMID 25510870)
- [2,4,4'-trichlorobiphenyl co-treated with 2,5,2',5'-tetrachlorobiphenyl co-treated with 2,4,5,2',5'-pentachlorobiphenyl co-treated with 2,2',3',4,4',5-hexachlorobiphenyl co-treated with 2,4,5,2',4',5'-hexachlorobiphenyl co-treated with PCB 180] results in decreased expression of SPRR2J-PS mRNA (PMID 25510870)
- [2,4,4'-trichlorobiphenyl co-treated with 2,5,2',5'-tetrachlorobiphenyl co-treated with 2,4,5,2',5'-pentachlorobiphenyl co-treated with 2,2',3',4,4',5-hexachlorobiphenyl co-treated with 2,4,5,2',4',5'-hexachlorobiphenyl co-treated with PCB 180] results in increased expression of SPTA1 mRNA (PMID 25510870)
- [2,4,4'-trichlorobiphenyl co-treated with 2,5,2',5'-tetrachlorobiphenyl co-treated with 2,4,5,2',5'-pentachlorobiphenyl co-treated with 2,2',3',4,4',5-hexachlorobiphenyl co-treated with 2,4,5,2',4',5'-hexachlorobiphenyl co-treated with PCB 180] results in decreased expression of SPTLC3 mRNA (PMID 25510870)
- [Tetrachlorodibenzodioxin co-treated with 2,4,5,2',4',5'-hexachlorobiphenyl co-treated with Diethylhexyl Phthalate co-treated with bisphenol A] results in decreased expression of SQLE mRNA (PMID 28433925)
- 2,4,5,2',4',5'-hexachlorobiphenyl promotes the reaction [Tetrachlorodibenzodioxin results in decreased expression of SREBF1 mRNA] (PMID 21851831)
- [bisphenol A co-treated with Tetrachlorodibenzodioxin co-treated with 2,4,5,2',4',5'-hexachlorobiphenyl co-treated with Diethylhexyl Phthalate] affects the reaction [[Dietary Fats co-treated with Sucrose] affects the expression of SREBF1 mRNA] (PMID 25909471)
- [Dietary Sucrose co-treated with Dietary Fats co-treated with bisphenol A co-treated with Diethylhexyl Phthalate co-treated with Tetrachlorodibenzodioxin co-treated with 2,4,5,2',4',5'-hexachlorobiphenyl] results in increased expression of SREBF1 mRNA (PMID 30722647)
- [Tetrachlorodibenzodioxin co-treated with bisphenol A co-treated with 2,4,5,2',4',5'-hexachlorobiphenyl co-treated with Diethylhexyl Phthalate] inhibits the reaction [Dietary Fats results in increased expression of SREBF1 mRNA] (PMID 23756648)
- Tetrachlorodibenzodioxin promotes the reaction [2,4,5,2',4',5'-hexachlorobiphenyl results in decreased expression of SREBF1 mRNA] (PMID 21851831)
- Tetrachlorodibenzodioxin inhibits the reaction [2,4,5,2',4',5'-hexachlorobiphenyl results in decreased expression of SREBF2 mRNA] (PMID 21851831)
- [2,4,4'-trichlorobiphenyl co-treated with 2,5,2',5'-tetrachlorobiphenyl co-treated with 2,4,5,2',5'-pentachlorobiphenyl co-treated with 2,2',3',4,4',5-hexachlorobiphenyl co-treated with 2,4,5,2',4',5'-hexachlorobiphenyl co-treated with PCB 180] results in decreased expression of SRGAP2 mRNA (PMID 25510870)
- [2,4,4'-trichlorobiphenyl co-treated with 2,5,2',5'-tetrachlorobiphenyl co-treated with 2,4,5,2',5'-pentachlorobiphenyl co-treated with 2,2',3',4,4',5-hexachlorobiphenyl co-treated with 2,4,5,2',4',5'-hexachlorobiphenyl co-treated with PCB 180] results in increased expression of SRRM4 mRNA (PMID 25510870)
- [2,4,4'-trichlorobiphenyl co-treated with 2,5,2',5'-tetrachlorobiphenyl co-treated with 2,4,5,2',5'-pentachlorobiphenyl co-treated with 2,2',3',4,4',5-hexachlorobiphenyl co-treated with 2,4,5,2',4',5'-hexachlorobiphenyl co-treated with PCB 180] results in increased expression of SRSF6 mRNA (PMID 25510870)
- 2,4,5,2',4',5'-hexachlorobiphenyl promotes the reaction [Tetrachlorodibenzodioxin results in increased expression of SRXN1 mRNA] (PMID 21851831)
- Tetrachlorodibenzodioxin promotes the reaction [2,4,5,2',4',5'-hexachlorobiphenyl results in increased expression of SRXN1 mRNA] (PMID 21851831)
- [2,4,4'-trichlorobiphenyl co-treated with 2,5,2',5'-tetrachlorobiphenyl co-treated with 2,4,5,2',5'-pentachlorobiphenyl co-treated with 2,2',3',4,4',5-hexachlorobiphenyl co-treated with 2,4,5,2',4',5'-hexachlorobiphenyl co-treated with PCB 180] results in decreased expression of SSTR3 mRNA (PMID 25510870)
- [2,4,4'-trichlorobiphenyl co-treated with 2,5,2',5'-tetrachlorobiphenyl co-treated with 2,4,5,2',5'-pentachlorobiphenyl co-treated with 2,2',3',4,4',5-hexachlorobiphenyl co-treated with 2,4,5,2',4',5'-hexachlorobiphenyl co-treated with PCB 180] results in increased expression of ST6GAL1 mRNA (PMID 25510870)
- [2,4,4'-trichlorobiphenyl co-treated with 2,5,2',5'-tetrachlorobiphenyl co-treated with 2,4,5,2',5'-pentachlorobiphenyl co-treated with 2,2',3',4,4',5-hexachlorobiphenyl co-treated with 2,4,5,2',4',5'-hexachlorobiphenyl co-treated with PCB 180] results in decreased expression of ST6GALNAC6 mRNA (PMID 25510870)
- [2,4,4'-trichlorobiphenyl co-treated with 2,5,2',5'-tetrachlorobiphenyl co-treated with 2,4,5,2',5'-pentachlorobiphenyl co-treated with 2,2',3',4,4',5-hexachlorobiphenyl co-treated with 2,4,5,2',4',5'-hexachlorobiphenyl co-treated with PCB 180] results in increased expression of ST8SIA2 mRNA (PMID 25510870)
- [2,4,4'-trichlorobiphenyl co-treated with 2,5,2',5'-tetrachlorobiphenyl co-treated with 2,4,5,2',5'-pentachlorobiphenyl co-treated with 2,2',3',4,4',5-hexachlorobiphenyl co-treated with 2,4,5,2',4',5'-hexachlorobiphenyl co-treated with PCB 180] results in decreased expression of ST8SIA5 mRNA (PMID 25510870)
- [2,4,4'-trichlorobiphenyl co-treated with 2,5,2',5'-tetrachlorobiphenyl co-treated with 2,4,5,2',5'-pentachlorobiphenyl co-treated with 2,2',3',4,4',5-hexachlorobiphenyl co-treated with 2,4,5,2',4',5'-hexachlorobiphenyl co-treated with PCB 180] results in increased expression of STAB2 mRNA (PMID 25510870)
- [2,4,5,2',4',5'-hexachlorobiphenyl co-treated with PCB 180] results in decreased phosphorylation of STAT3 protein (PMID 24978599)
- [2,4,5,2',5'-pentachlorobiphenyl co-treated with 2,4,5,2',4',5'-hexachlorobiphenyl co-treated with PCB 180] results in decreased phosphorylation of STAT3 protein (PMID 24978599)
- [2,4,4'-trichlorobiphenyl co-treated with 2,5,2',5'-tetrachlorobiphenyl co-treated with 2,4,5,2',5'-pentachlorobiphenyl co-treated with 2,2',3',4,4',5-hexachlorobiphenyl co-treated with 2,4,5,2',4',5'-hexachlorobiphenyl co-treated with PCB 180] results in increased expression of STIL mRNA (PMID 25510870)
- [2,4,4'-trichlorobiphenyl co-treated with 2,5,2',5'-tetrachlorobiphenyl co-treated with 2,4,5,2',5'-pentachlorobiphenyl co-treated with 2,2',3',4,4',5-hexachlorobiphenyl co-treated with 2,4,5,2',4',5'-hexachlorobiphenyl co-treated with PCB 180] results in decreased expression of STK35 mRNA (PMID 25510870)
- [2,4,4'-trichlorobiphenyl co-treated with 2,5,2',5'-tetrachlorobiphenyl co-treated with 2,4,5,2',5'-pentachlorobiphenyl co-treated with 2,2',3',4,4',5-hexachlorobiphenyl co-treated with 2,4,5,2',4',5'-hexachlorobiphenyl co-treated with PCB 180] results in increased expression of STK38 mRNA (PMID 25510870)
- [2,4,4'-trichlorobiphenyl co-treated with 2,5,2',5'-tetrachlorobiphenyl co-treated with 2,4,5,2',5'-pentachlorobiphenyl co-treated with 2,2',3',4,4',5-hexachlorobiphenyl co-treated with 2,4,5,2',4',5'-hexachlorobiphenyl co-treated with PCB 180] results in decreased expression of STRIP2 mRNA (PMID 25510870)
- [2,4,4'-trichlorobiphenyl co-treated with 2,5,2',5'-tetrachlorobiphenyl co-treated with 2,4,5,2',5'-pentachlorobiphenyl co-treated with 2,2',3',4,4',5-hexachlorobiphenyl co-treated with 2,4,5,2',4',5'-hexachlorobiphenyl co-treated with PCB 180] results in decreased expression of STX1B mRNA (PMID 25510870)
- [2,4,4'-trichlorobiphenyl co-treated with 2,5,2',5'-tetrachlorobiphenyl co-treated with 2,4,5,2',5'-pentachlorobiphenyl co-treated with 2,2',3',4,4',5-hexachlorobiphenyl co-treated with 2,4,5,2',4',5'-hexachlorobiphenyl co-treated with PCB 180] results in decreased expression of STXBP5L mRNA (PMID 25510870)
- [Tetrachlorodibenzodioxin co-treated with 2,4,5,2',4',5'-hexachlorobiphenyl co-treated with Diethylhexyl Phthalate co-treated with bisphenol A] results in decreased expression of SULT1B1 mRNA (PMID 28433925)
- [Tetrachlorodibenzodioxin co-treated with bisphenol A co-treated with 2,4,5,2',4',5'-hexachlorobiphenyl co-treated with Diethylhexyl Phthalate co-treated with Dietary Fats] results in increased expression of SULT1E1 mRNA (PMID 23756648)
- [Tetrachlorodibenzodioxin co-treated with bisphenol A co-treated with 2,4,5,2',4',5'-hexachlorobiphenyl co-treated with Diethylhexyl Phthalate co-treated with Dietary Fats] results in increased expression of SULT1E1 protein (PMID 23756648)
- [Tetrachlorodibenzodioxin co-treated with 2,4,5,2',4',5'-hexachlorobiphenyl co-treated with Diethylhexyl Phthalate co-treated with bisphenol A] results in decreased expression of SULT2A7 mRNA (PMID 28433925)
